Significant Genes Associated with Mortality and Disease Progression in Grade II and III Glioma
Significant Genes Associated with Mortality and Disease Progression in Grade II and III Glioma. Bo Mi Choi, et al. Biomedicines. 2024 Apr;12(4). PMC11048596, F6

Schematic illustrations of possible roles of the eight significant genes in glioma: Overexpression of FSTL1 activates the Wnt/β-catenin pathway to induce tumorigenesis and cancer stem cell maintenance and inhibits the BMP2 pathway, which leads to the undifferentiation of cancer cells. Increased CER1 expression suppresses BMP2 to induce undifferentiated glioma cells. FRAT1 is known to act on the GSK3 signaling network of the Wnt/β-catenin signaling to activate β-catenin. However, based on our findings, the function of FRAT1 may not be limited to Wnt signaling. It can perform other functions independently of its role in the GSK3 signaling network of Wnt signaling. The overexpression of specific RPs suppresses the p53 inhibition of MDM2, which may lead to glioma cell cycle arrest, apoptosis, and the differentiation of glioma cells. FSTL1, follistatin-like 1; BMP2, bone morphogenetic protein 2; CER1, cerebellar 1; FRAT1, FRAT regulator of WNT signaling pathway 1; GSK3, glycogen synthase kinase 3; RP, ribosomal protein; MDM, mouse double minute 2 homolog

Possible Homo sapiens genes, matched automatically to the figure's text: FSTL1, APC, FRAT1, CTNNB1, MDM2, BMP2, SMAD1, SMAD5, SMAD4, CER1
